Relations of Homo sapiens IQSEC2 in Comparative Toxicogenomics Database, through Pathway Commons
This database curates links between chemicals and genes. Its gene-to-gene pairs are inferred by rule, often only because both genes are linked to the same chemical, so the cited papers may not show a direct effect.

IQSEC2 is affected by 17beta-estradiol [PMID 23019147]; 4,4'-sulfonyldiphenol [PMID 31601247]; CGP 52608 [PMID 28238834]; N(alpha)-methyl-L-tryptophan [PMID 31054353]; S-(1,2-dichlorovinyl)-L-cysteine [PMID 35811015]; aflatoxin B1 [PMID 30157460]; aristolochic acid A [PMID 33212167]; atrazine [PMID 22378314]; benzo[a]pyrene [PMID 27901495, 30157460]; bisphenol A [PMID 31601247]; butanal [PMID 26079696]; fulvestrant [PMID 31601247]; lead(0) [PMID 28903495]; lipopolysaccharide [PMID 35811015]; urethane [PMID 28818685]; valproic acid [PMID 29154799].
IQSEC2 is in a complex with RORA.